Complex: Adenosine A2A receptor
Species: Homo sapiens
Database: CORUM
Synonyms: ADORA2A homodimer
Functions: G protein-coupled adenosine receptor signaling pathway; G protein-coupled receptor signaling pathway; G protein-coupled purinergic nucleotide receptor signaling pathway
Drugs: Caffeine and theophylline are adenosine receptor antagonists (PMID: 9920286). Istradefylline ((KW-6002) is an adenosine A2A receptor antagonist (PMID: 18723354). Adenosine and regadenoson are adenosine A2A receptor agonists (PMID: 24164628).
Cell line: HEK-293 cells
Purification: bioluminescence resonance energy transfer
Reference: PMID 10725388

Subunits (1):
- ADORA2A (adenosine A2a receptor): Adenosine receptor A2a; 2 copies
